Casini2022 - Methanothermobacter marburgensis Marburg (BioModels MODEL2211290003): CoA Biosynthesis, phosphopantothenate biosynthesis III
Organism: Methanothermobacter marburgensis str. Marburg
5 reactions and 3 genes.

1. 3-methyl-2-oxobutanoate hydroxymethyltransferase, EC 2.1.2.11
   3-Methyl-2-oxobutanoic acid, 3-methyl-2-oxobutanoate + water + 5,10-Methylenetetrahydromethanopterin <=> 2-dehydropantoate + 5,6,7,8-Tetrahydromethanopterin, tetrahydromethanopterin, THMPT  (cytosol)

2. 2-dehydropantoate 2-reductase, EC 1.1.1.169
   2-dehydropantoate + Intracellular proton, H+_c + NADH <=> NAD+ + (R)-pantoate  (cytosol)

3. PoK: ATP:(R)-pantoate 4-phosphotransferase, EC 2.7.1.169
   (R)-pantoate + ATP => ADP + (R)-4-Phosphopantoate, 4-phosphopantoic acid + Intracellular proton, H+_c  (cytosol)
   Genes: ISG34_04735

4. PPS: (R)-4-phosphopantoate:beta-alanine ligase (AMP-forming), EC 6.3.2.36
   Beta-Alanine + (R)-4-Phosphopantoate, 4-phosphopantoic acid + ATP => (R)-4'-phosphopantothenate, D-4'-Phosphopantothenate + AMP + Diphosphate + 2 Intracellular proton, H+_c  (cytosol)
   Genes: ISG34_04120

5. MfnA: Aspartate 1-decarboxylase, EC 4.1.1.11
   L-Aspartate + Intracellular proton, H+_c <=> Beta-Alanine + carbon dioxide  (cytosol)
   Genes: ISG34_07405

Genes: ISG34_04735, ISG34_07405, ISG34_04120